Enoyl-CoA hydratase, mitochondrial (ECHS1, UniProt P30084)

Organism: Homo sapiens
EC: 4.2.1.17
Copies in the complex: 6

Reactions catalysed:
(S)-3-Hydroxyisobutyric acid + NAD => (S)-Methylmalonic acid semialdehyde + NADH + Hydrogen Ion
3-Hydroxybutyryl-CoA <=> Crotonoyl-CoA + Water
3-Hydroxyhexanoyl-CoA <=> (2E)-Hexenoyl-CoA + Water
3-Hydroxyoctanoyl-CoA <=> (2E)-Octenoyl-CoA + Water
3-Hydroxydecanoyl-CoA <=> (2E)-Decenoyl-CoA + Water
3-Hydroxydodecanoyl-CoA <=> (2E)-Dodecenoyl-CoA + Water
3-Hydroxytetradecanoyl-CoA <=> (2E)-Tetradecenoyl-CoA + Water
3-Hydroxyhexadecanoyl-CoA <=> (2E)-Hexadecenoyl-CoA + Water
3-Hydroxyisovaleryl-CoA => 3-Methylcrotonyl-CoA + Water
Methacrylyl-CoA + Water => (S)-3-Hydroxyisobutyryl-CoA
Methacrylyl-CoA => (S)-3-Hydroxyisobutyryl-CoA
(S)-3-Hydroxyisobutyric acid => (S)-Methylmalonic acid semialdehyde
Tiglyl-CoA + Water => 2-Methyl-3-hydroxybutyryl-CoA
3-Hydroxypropionyl-CoA <=> Acrylyl-CoA + Water
(2E)-Octadecenoyl-CoA + Water => (S)-Hydroxyoctadecanoyl-CoA
3-Hydroxydodecanoyl-CoA => (2E)-Tetradecenoyl-CoA + Water
3-Hydroxydecanoyl-CoA => (2E)-Decenoyl-CoA + Water

Function:
Straight-chain enoyl-CoA thioesters from C4 up to at least C16 are processed, although with decreasing catalytic rate.